KLHL8: innate immunity interactions
Curated in InnateDB. Organism: Homo sapiens.

- CUL3 physically associates with KLHL8 (physical association). anti tag coimmunoprecipitation, epithelial cell, embryonic kidney cell line, PMID 21145461